Caption: This effect effectively mitigated multiple pathological processes including cardiomyocyte hypertrophy, myocardial fibrosis, inflammatory infiltration, oxidative damage, cellular apoptosis, and metabolic dysregulation, ultimately preserving cardiac structure and function in T2DM-induced HFpEF. FAP, fibroblast activation protein; HFpEF, heart failure with preserved ejection fraction; KO, knockout; T2DM, type 2 diabetes mellitus
Paper: FAP deficiency attenuates T2DM-associated HFpEF by suppressing the CaMKIIδ-Calcineurin A-NFATc2 signaling pathway. Chao Li, et al. Clin Sci (Lond). 2025 Sep 10;139(17). PMC12599232, F8
Pathway figure: Working model demonstrated that FAP KO significantly attenuated T2DM-induced HFpEF through inhibition of the CaMKIID-Calcineurin A-NFATc2 signaling pathway
